famophos
Bos, Comparative Toxicogenomics Database, MeSH C004992

Effects on cell and tissue processes:
- famophos results in decreased cholinesterase activity, in Erythrocytes (PMID 7447135)
- famophos results in decreased cholinesterase activity, in Plasma (PMID 7447135)
